# C1x-C1y:*-O1a:C1x+C1z-C5x+C1z; C1x-C5x:*-O5x:C1x+C1x-C1x+C1y
KEGG reaction class RC03513 (atom-type changes at the reaction centre, the different atoms and the matched atoms)

[Substrate-product pairs]
  ent-Cassa-12,15-diene / ent-3beta-Hydroxycassa-12,15-dien-2-one

[Reactions]
  ent-Cassa-12,15-diene + 3 [Reduced NADPH---hemoprotein reductase] + 3 Oxygen <=> ent-3beta-Hydroxycassa-12,15-dien-2-one + 3 [Oxidized NADPH---hemoprotein reductase] + 4 H2O (R11981)

[Pathways]
  Diterpenoid biosynthesis (rn00904)
  Biosynthesis of secondary metabolites (rn01110)

[Orthologs]
  ent-cassadiene hydroxylase [EC:1.14.14.69] (K21291)
